MNXR202506: reaction in the MetaNetX namespace

Reaction: reduced [NADPH--hemoprotein reductase] (MNXM1090405) + dodecane (MNXM724619) + O2 (MNXM735438) = oxidized [NADPH--hemoprotein reductase] (MNXM1090406) + 5-dodecanol (MNXM1379530) + H2O (WATER)
Not balanced or not checked.
Compounds:
- reduced [NADPH--hemoprotein reductase] (MNXM1090405; rheaG:11964)
- dodecane (MNXM724619; chebi:28817), C12H26, charge 0, SMILES CCCCCCCCCCCC
- O2 (MNXM735438; chebi:15379), O2, charge 0, SMILES O=O
- oxidized [NADPH--hemoprotein reductase] (MNXM1090406; rheaG:11965)
- 5-dodecanol (MNXM1379530; chebi:195406), C12H26O, charge 0, SMILES CCCCCCCC(O)CCCC
- H2O (WATER; mnx:WATER), H2O, charge 0, SMILES [H]O[H]

The same reaction in each source database:
- Rhea 76739: dodecane + reduced [NADPH--hemoprotein reductase] + O2 = 5-dodecanol + oxidized [NADPH--hemoprotein reductase] + H2O + H(+)
